Type: synthetic organic

Targets:
KCa2.2 [KCNN2] (activator, agonist; pEC50 4.9; human; PMID 17486140)
KCa2.3 [KCNN3] (activator, agonist; pEC50 5.3; human; PMID 17486140)

Ligand: CyPPA